Pathway figure: Therapeutic innovations in triple negative breast cancer: integrating molecular targeting and monoclonal antibody strategies
Paper: Therapeutic innovations in triple negative breast cancer: integrating molecular targeting and monoclonal antibody strategies. Prince Ahad Mir, et al. Front Oncol. 2025;15(NA). PMC12504885, F9
Candidate Homo sapiens genes, from OCR of the figure and alias matching: SSB, ATM, ATR, ATRIP, BRCA1, CDK1, BRCA2, PALB2, RAD51

Caption: DNA-damaging therapies or endogenous replication dysfunction results in SSBs and DSBs which activate the DDR and repair signaling pathways (157)
